Curated chemical-gene interactions, Comparative Toxicogenomics Database
Organism: Rattus norvegicus

Interactions in context:
- NQO1 protein results in increased abundance of the compound (PMID 1701346)

Compound: 2,7-diaminomitosene (MeSH C056707)
